Igfbp1: innate immunity interactions
Curated in InnateDB. Organism: Mus musculus.

Complex of 3 interactors (physical association; Igfbp1 dna). chromatin immunoprecipitation assay, hepatoma cell line, PMID 14521963
Complex of 3 interactors (physical association; Igfbp1 dna). electrophoretic mobility supershift assay, liver cancer cell, PMID 11134330